Metals
organism not stated, Comparative Toxicogenomics Database, MeSH D008670

Interactions in context:
- ATP7B protein affects the transport of Metals (PMID 12820478)
